Organism: Homo sapiens
Type: transporter
Location: Multi-pass membrane protein; Basolateral cell membrane
General function: Involved in transporter activity
Specific function: Mediates the Na(+)-independent transport of organic anions such as pravastatin, taurocholate, methotrexate, dehydroepiandrosterone sulfate, 17-beta-glucuronosyl estradiol, estrone sulfate, prostaglandin E2, thromboxane B2, leukotriene C3, leukotriene E4, thyroxine and triiodothyronine. May play an important role in the clearance of bile acids and organic anions from the liver
Domains: Kazal_2 (PF07648), OATP (PF03137)

## Associated metabolites
Taurocholic acid (PMID 12196548, 12235261, 12906759, 10601278, 11134001, 10358072); Bilirubin (PMID 17973861); 1beta-Hydroxycholic acid (PMID 12196548); 3b-Hydroxy-5-cholenoic acid (PMID 12196548); 3b,4b,7a,12a-Tetrahydroxy-5b-cholanoic acid (PMID 12196548); 3alpha,7alpha,12beta-Trihydroxy-5beta-cholanoic acid (PMID 12196548); 2b,3a,7a,12a-Tetrahydroxy-5b-cholanoic acid (PMID 12196548); 3a,4b,7a-Trihydroxy-5b-cholanoic acid (PMID 12196548); 1b,3a,12a-Trihydroxy-5b-cholanoic acid (PMID 12196548); 12-Ketodeoxycholic acid (PMID 12196548); 3a,4b,12a-Trihydroxy-5b-cholanoic acid (PMID 12196548); 3a,7a,12a,19-Tetrahydroxy-5b-cholanoic acid (PMID 12196548); 3b,12a-Dihydroxy-5a-cholanoic acid (PMID 12196548); 3alpha,7alpha-Dihydroxycoprostanic acid (PMID 12196548); 3b,7a-Dihydroxy-5b-cholanoic acid (PMID 12196548); 3a,6a,7b-Trihydroxy-5b-cholanoic acid (PMID 12196548); 3a,6b,7b,12a-Tetrahydroxy-5b-cholanoic acid (PMID 12196548); 1,3,12-Trihydroxycholan-24-oic acid (PMID 12196548); 3b,7a,12a-Trihydroxy-5a-Cholanoic acid (PMID 12196548); 3a,6b,7b,12b-Tetrahydroxy-5b-cholanoic acid (PMID 12196548); Allolithocholic acid (PMID 12196548); 3a,7a-Dihydroxycholanoic acid (PMID 12196548); 12a-Hydroxy-3-oxocholadienic acid (PMID 12196548); 3a,7b,12b-Trihydroxy-5b-cholanoic acid (PMID 12196548); 7-Ketodeoxycholic acid (PMID 12196548); 3b,7b,12a-Trihydroxy-5b-cholanoic acid (PMID 12196548); 3a,6b,7a,12a-Tetrahydroxy-5b-cholanoic acid (PMID 12196548); 3,7-Dihydroxy-12-oxocholanoic acid (PMID 12196548); 2b,3a,7a-Trihydroxy-5b-cholanoic acid (PMID 12196548); 3a,12b-Dihydroxy-5b-cholanoic acid (PMID 12196548); 1b,3a,7a-Trihydroxy-5b-cholanoic acid (PMID 12196548); 3a,6b,7b-Trihydroxy-5b-cholanoic acid (PMID 12196548); 3b,7a,12a-Trihydroxy-5b-cholanoic acid (PMID 12196548); 3b,7b,12a-Trihydroxy-5a-Cholanoic acid (PMID 12196548); 3a,7b,12a-Trihydroxy-5a-Cholanoic acid (PMID 12196548); 1,3,7,12-Tetrahydroxycholan-24-oic acid (PMID 12196548); 3a,4b,7a,12a-Tetrahydroxy-5b-cholanoic acid (PMID 12196548); 3b,12a-Dihydroxy-5b-cholanoic acid (PMID 12196548); 7a,12a-Dihydroxy-3-oxo-4-cholenoic acid (PMID 12196548); 7-Hydroxy-3-oxocholanoic acid (PMID 12196548); Nutriacholic acid (PMID 12196548); 3-Oxo-4,6-choladienoic acid (PMID 12196548); Allodeoxycholic acid (PMID 12196548); 3-Oxocholic acid (PMID 12196548); 7alpha-Hydroxy-3-oxo-5beta-cholan-24-oic acid (PMID 12196548); Allocholic acid (PMID 12196548); alpha-Muricholic acid (PMID 12196548); Allochenodeoxycholic acid (PMID 12196548); Chenodeoxycholic acid (PMID 12196548); 6a,12a-Dihydroxylithocholic acid (PMID 12196548); Chenodeoxycholic acid disulfate (PMID 12196548); Coprocholic acid (PMID 12196548); Cholic acid (PMID 12196548, 12235261, 10644574, 11134001); Deoxycholic acid (PMID 12196548); Deoxycholic acid disulfate (PMID 12196548); Isohyodeoxycholic acid (PMID 12196548); Isoursodeoxycholic acid (PMID 12196548); Isoallolithocholic acid (PMID 12196548); Isolithocholic acid (PMID 12196548); Hyodeoxycholic acid (PMID 12196548); Hyocholic acid (PMID 12196548); Lithocholic acid (PMID 12196548); Murocholic acid (PMID 12196548); Muricholic acid (PMID 12196548); Sulfolithocholic acid (PMID 12196548); Ursocholic acid (PMID 12196548); Ursodeoxycholic acid (PMID 12196548); 4a-Carboxy-4b-methyl-5a-cholesta-8,24-dien-3b-ol (PMID 12196548); Bisnorcholic acid (PMID 12196548); Trihydroxycoprostanoic acid (PMID 12196548); Varanic acid (PMID 12196548); 7-Sulfocholic acid (PMID 12196548); (3a,5b,7a)-23-Carboxy-7-hydroxy-24-norcholan-3-yl-b-D-Glucopyranosiduronic acid (PMID 12196548); 12b-Hydroxy-5b-cholanoic acid (PMID 12196548); 7b,12a-Dihydroxycholanoic acid (PMID 12196548); 7a,12b-dihydroxy-5b-Cholan-24-oic acid (PMID 12196548); 7a-Hydroxy-5b-cholanic acid (PMID 12196548); Glycochenodeoxycholate-3-sulfate (PMID 12196548); 3-Sulfodeoxycholic acid (PMID 12196548); Chenodeoxycholic acid sulfate (PMID 12196548); Isodeoxycholic acid (PMID 12196548); 3beta,12beta-Dihydroxy-5beta-cholanoic acid (PMID 12196548); Chenodeoxycholic acid 3-sulfate (PMID 12196548); Ursodeoxycholic acid 3-sulfate (PMID 12196548); Chenodeoxyglycocholic acid (PMID 12196548); Estrone; Estrone sulfate; Pravastatin; Thyroxine; Prostaglandin E2; Dehydroepiandrosterone; Digoxin; 4-Hydroxyvalsartan (PMID 19936896, 19937834); Nelfinavir (PMID 12490595); Indinavir (PMID 12490595); Lovastatin (PMID 10601278, 15716364); Olmesartan (PMID 16501004); Ritonavir (PMID 12490595); Caspofungin (PMID 15716364); Methotrexate (PMID 11375950, 19022939); L-Carnitine (PMID 12906759); O-Desmethylverapamil (D-702) (PMID 19139163); Irinotecan (PMID 15608127); Estradiol (PMID 11683238); Penicillamine (PMID 19760661); Sirolimus (PMID 14530907); Quinidine (PMID 12906759); Ezetimibe (PMID 21368751); Rifampin (PMID 11134001, 12085361, 12490595, 19919292); Penicillin G (PMID 10873595); Ouabain (PMID 12101011); Pioglitazone (PMID 14977862); Saquinavir (PMID 12490595); Gemfibrozil (PMID 19919292); Bezafibrate (PMID 19919292); Hyperforin (PMID 12490595); Acetylcysteine (PMID 19944114)

## Pathways
Irinotecan Action Pathway (SMP00433); Irinotecan Metabolism Pathway (SMP00600); Mycophenolic Acid Metabolism Pathway (SMP00652); Rosiglitazone Metabolism Pathway (SMP00653)

## Gene Ontology
Component: cell part; membrane
Function: transporter activity
Process: establishment of localization; transport

## References
PMID 14702039, PMID 15489334, PMID 10779507, PMID 10358072, PMID 10601278, PMID 10644574, PMID 11477075, PMID 12196548, PMID 12130747

Protein: Solute carrier organic anion transporter family member 1B1 (gene SLCO1B1, UniProt Q9Y6L6, HMDBP00454, locus 12p); also called LST-1, Liver-specific organic anion transporter 1, OATP-2, OATP-C, Sodium-independent organic anion-transporting polypeptide 2, Solute carrier family 21 member 6